Recon3D: Inositol phosphate metabolism
Organism: Homo sapiens
90 reactions and 105 genes.

reaction | equation | compartment | EC | gene rule | PMID
Inositol-1, 3, 4, 6-Tetrakisphosphate 5-Kinase, Nucleus | ATP + Myo-Inositol 1,3,4,6-Tetrakisphosphate => H+ + ADP + Myo-Inositol 1,3,4,5,6-Pentakisphosphate | nucleus | 2.7.1.140 | IPMK | 12027805, 12223481, 2906139
Myo-Inositol-1-Phosphate Synthase | D-Glucose 6-Phosphate => 1D-Myo-Inositol 1-Phosphate | cytosol | 5.5.1.4 | ISYNA1 | 12941308
Myo-Inositol 1-Phosphatase | H2O + 1D-Myo-Inositol 1-Phosphate => Orthophosphate + Myo-Inositol | cytosol | 3.1.3.25 | IMPA1 or IMPA2 or MTMR1 or MTMR2 | 1377913, 2906139, 9322233
Inositol Oxygenase | Oxygen + Myo-Inositol => H2O + H+ + D-Glucuronate | cytosol | 1.13.99.1 | MIOX | 15504367
Inositol-3, 4, 5, 6-Tetrakisphosphate 1-Kinase | ATP + 1D-Myo-Inositol 3,4,5,6-Tetrakisphosphate => H+ + ADP + Myo-Inositol 1,3,4,5,6-Pentakisphosphate | cytosol | 2.7.1.134 | - | 2906139
Inositol-1, 3, 4, 5, 6-Pentakisphosphate 2-Kinase | ATP + Myo-Inositol 1,3,4,5,6-Pentakisphosphate => H+ + ADP + Myo-Inositol Hexakisphosphate | cytosol | - | - | 2906139
ATP:1D-Myo-Inositol-Hexakisphosphate 5-Phosphotransferase | ATP + Myo-Inositol Hexakisphosphate => ADP + 5-Diphosphoinositol Pentakisphosphate | cytosol | 2.7.4.21 | IP6K2 or PPIP5K2 or IP6K3 or PPIP5K1 or IP6K1 | -
5-Diphosphoinositol-1, 2, 3, 4, 6-Pentakisphosphate Diphosphohydrolase | H2O + 5-Diphosphoinositol Pentakisphosphate => H+ + Orthophosphate + Myo-Inositol Hexakisphosphate | cytosol | 3.6.1.52 | IP6K3 or IP6K1 or IP6K1 | 11502751
ATP:1D-Myo-Inositol-5-Diphosphate-Pentakisphosphate Phosphotransferase | ATP + 5-Diphosphoinositol Pentakisphosphate => H+ + ADP + Diphosphate + Diphosphoinositol Tetrakisphosphate | cytosol | 2.7.4.24 | PPIP5K2 or PPIP5K1 | -
Diphosphoinositol-1, 3, 4, 6-Tetrakisphosphate Diphosphohydrolase | H2O + Diphosphoinositol Tetrakisphosphate => H+ + Orthophosphate + Myo-Inositol 1,3,4,5,6-Pentakisphosphate | cytosol | 3.1.4.3 | IP6K3 or IP6K1 or IP6K1 | 11502751
Phosphatidylinositol 4-Phosphate 3-Kinase, Endoplasmic Reticulum | ATP + 1-Phosphatidyl-1D-Myo-Inositol 4-Phosphate => ADP + H+ + 1-Phosphatidyl-1D-Myo-Inositol 3,4-Bisphosphate | endoplasmic reticulum | 2.7.1.68 | PIK3C2B | 9830063
Phosphatidylinositol-5-Phosphate 3-Kinase, Endoplasmic Reticulum | ATP + 1-Phosphatidyl-1D-Myo-Inositol 5-Phosphate => ADP + H+ + 1-Phosphatidyl-1D-Myo-Inositol 3,5-Bisphosphate | endoplasmic reticulum | 2.7.1.153 | PIK3C2B | 10358929
Phosphatidylinositol 3-Kinase, Endoplasmic Reticulum | ATP + 1-Phosphatidyl-1D-Myo-Inositol => ADP + H+ + 1-Phosphatidyl-1D-Myo-Inositol 3-Phosphate | endoplasmic reticulum | 2.7.1.137 | PIK3C2B | 9830063
5-Diphosphoinositol-1, 2, 3, 4, 6-Pentakisphosphate Diphosphohydrolase, Nuclear | H2O + 5-Diphosphoinositol Pentakisphosphate => H+ + Myo-Inositol Hexakisphosphate + Orthophosphate | nucleus | 3.6.1.52 | IP6K2 or IP6K1 or IP6K2 or IP6K2 or IP6K1 or IP6K2 or IP6K3 or IP6K2 or IP6K2 | 11502751
Diphosphoinositol-1, 3, 4, 6-Tetrakisphosphate Diphosphohydrolase, Nucleus | H2O + Diphosphoinositol Tetrakisphosphate => H+ + Myo-Inositol 1,3,4,5,6-Pentakisphosphate + Orthophosphate | nucleus | - | IP6K3 or IP6K2 or IP6K1 or IP6K2 or IP6K2 or IP6K1 or IP6K2 or IP6K2 or IP6K2 | 11502751
1D-Myo-Inositol-3-Phosphate Lyase (Isomerizing) | D-Glucose 6-Phosphate => 1D-Myo-Inositol 3-Phosphate | cytosol | 5.5.1.4 | ISYNA1 | -
Myo-Inositol 3-Phosphatase | H2O + 1D-Myo-Inositol 3-Phosphate => Orthophosphate + Myo-Inositol | cytosol | 3.1.3.25 | IMPA1 or IMPA2 | 1377913, 2906139, 9322233
Phosphatidylinositol N-Acetylglucosaminyltransferase | 1-Phosphatidyl-1D-Myo-Inositol + Uridine-5'-Diphosphate-N-Acetyl-Alpha-D-Glucosamine => H+ + Uridine Diphosphate + 6-(N-Acetyl-Alpha-D-Glucosaminyl)-1-Phosphatidyl-1D-Myo-Inositol | endoplasmic reticulum | 2.4.1.198 | PIGQ or PIGH or PIGC or PYURF or PIGA or PIGP or PIGY | -
N-Acetylglucosaminylphosphatidylinositol Deacetylase | H2O + 6-(N-Acetyl-Alpha-D-Glucosaminyl)-1-Phosphatidyl-1D-Myo-Inositol => Acetate + D-Glucosaminylphosphatidylinositol | endoplasmic reticulum | 3.5.1.89 | PIGL | -
HMR_7187 | Palmitoyl Coenzyme A (N-C16:0 Coenzyme A) + D-Glucosaminylphosphatidylinositol => CoA + Glucosaminyl-Acylphosphatidylinositol | endoplasmic reticulum | 2.3.-.- | PIGW | -
Glycosylphosphatidylinositol Phospholipase D | H2O + D-Glucosaminylphosphatidylinositol => 2 H+ + Phosphatidate + 6-(Alpha-D-Glucosaminyl)-1D-Myo-Inositol | endoplasmic reticulum | 3.1.4.50 | GPLD1 | -
Dolichyl-Phosphate-D-Mannose:Protein O-D-Mannosyltransferase | Dolichyl Phosphate + O-D-Mannosylprotein <=> Dolichyl Phosphate D-Mannose, Human Liver Homolog + Protein-Linked Serine Residue (Glycosaminoglycan Attachment Site) | cytosol | 2.4.1.109 | POMT2 or POMT1 | -
HMR 8395 | Phosphatidylethanolamine + Phosphoethanolaminyl-Trimannosyl-Glucosaminyl-Acylphosphatidylinositol (H6) => (Phosphoethanolaminyl-Mannosyl),(Phosphoethanolaminyl)-Dimannosyl-Glucosaminyl-Acylphosphatidylinositol (H7) + 1,2-Diacylglycerol-Ld-Pe-Pool | endoplasmic reticulum | 2.7.1.137 | PIGF or PIGG | -
HMR 8399 | Phosphatidylethanolamine + (Phosphoethanolaminyl-Mannosyl),(Phosphoethanolaminyl)-Dimannosyl-Glucosaminyl-Acylphosphatidylinositol (H7) => Gpi Heparan Sulfate + 1,2-Diacylglycerol-Ld-Pe-Pool | endoplasmic reticulum | 2.7.-.- | PIGN | -
HMR 8397 | Phosphatidylethanolamine + Phosphoethanolaminyl-Trimannosyl-Glucosaminyl-Acylphosphatidylinositol (H6) => (Phosphoethanolaminyl-Dimannosyl),(Phosphoethanolaminyl)-Mannosyl-Glucosaminyl-Acylphosphatidylinositol (H7) + 1,2-Diacylglycerol-Ld-Pe-Pool | endoplasmic reticulum | 2.7.-.- | PIGN | -
Inositol-1, 3, 4, 5-Triphosphate 6-Kinase, Nucleus | ATP + 1D-Myo-Inositol 1,3,4,5-Tetrakisphosphate => H+ + ADP + Myo-Inositol 1,3,4,5,6-Pentakisphosphate | nucleus | - | IPMK | 12027805, 12223481, 2906139
Inositol-1, 3, 4, 5-Trisphosphate 5-Phosphatase | H2O + 1D-Myo-Inositol 1,3,4,5-Tetrakisphosphate => Orthophosphate + 1D-Myo-Inositol 1,3,4-Trisphosphate | cytosol | 3.1.3.56 | INPP5D or SYNJ1 or INPPL1 or INPP5J or SYNJ1 or INPP5J or INPP5B or INPP5E or INPP5A | 10593988, 10764818, 15261714, 2906139, 7721860, 8006039, 8013665, 8530088, 8769125, 9428629, 9824312
Inositol-1, 3, 4-Trisphosphate 4-Phosphatase | H2O + 1D-Myo-Inositol 1,3,4-Trisphosphate => Orthophosphate + 1D-Myo-Inositol 1,3-Bisphosphate | cytosol | 3.1.3.66 | - | 2906139
Inositol-1, 3-Bisphosphate 3-Phosphatase | H2O + 1D-Myo-Inositol 1,3-Bisphosphate => Orthophosphate + 1D-Myo-Inositol 1-Phosphate | cytosol | 3.1.3.64 | - | 2906139
Inositol-1, 3, 4-Trisphosphate 6-Kinase | ATP + 1D-Myo-Inositol 1,3,4-Trisphosphate => H+ + ADP + Myo-Inositol 1,3,4,6-Tetrakisphosphate | cytosol | 2.7.1.134 | - | 2906139
ATP:1D-Myo-Inositol-1, 3, 4, 6-Tetrakisphosphate 5-Phosphotransferase | ATP + Myo-Inositol 1,3,4,6-Tetrakisphosphate => H+ + ADP + Myo-Inositol 1,3,4,5,6-Pentakisphosphate | cytosol | 2.7.1.140 | IPMK | -
Inositol-1, 3, 4-Trisphosphate 1-Phosphatase | H2O + 1D-Myo-Inositol 1,3,4-Trisphosphate => Orthophosphate + 1D-Myo-Inositol 3,4-Bisphosphate | cytosol | 3.1.3.61 | INPP1 | 2906139, 8390685
Inositol-3, 4-Bisphosphate 4-Phosphatase | H2O + 1D-Myo-Inositol 3,4-Bisphosphate => Orthophosphate + 1D-Myo-Inositol 3-Phosphate | cytosol | 3.1.3.66 | INPP4A or INPP4A or INPP4B | 2906139, 7608176, 9295334
ATP:1D-Myo-Inositol-1, 3, 4-Trisphosphate 5-Phosphotransferase | ATP + 1D-Myo-Inositol 1,3,4-Trisphosphate => H+ + ADP + 1D-Myo-Inositol 1,3,4,5-Tetrakisphosphate | cytosol | 2.7.1.159 | ITPK1 | -
D-Myo-Inositol 1, 3, 4, 5-Tetrakisphosphate 3-Phosphohydrolase | H2O + 1D-Myo-Inositol 1,3,4,5-Tetrakisphosphate => Orthophosphate + 1D-Myo-Inositol 1,4,5-Trisphosphate | cytosol | 3.1.3.62 | MINPP1 | -
Inositol-1, 4, 5-Trisphosphate 3-Kinase | ATP + 1D-Myo-Inositol 1,4,5-Trisphosphate => H+ + ADP + 1D-Myo-Inositol 1,3,4,5-Tetrakisphosphate | cytosol | 2.7.1.127 | ITPKA or ITPKC or ITPKB | 11085927, 1654894, 2906139
Inositol-1, 4, 5-Trisphosphate 5-Phosphatase | H2O + 1D-Myo-Inositol 1,4,5-Trisphosphate => Orthophosphate + (1R,2R,3R,4R,5R,6S)-2,3,5,6-Tetrahydroxy-4-(Phosphonatooxy)Cyclohexyl Phosphate | cytosol | 3.1.3.56 | INPP5D or SYNJ1 or INPPL1 or INPP5J or SYNJ1 or INPP5J or INPP5B or INPP5E or INPP5A | 10593988, 10764818, 15261714, 2906139, 7721860, 8006039, 8013665, 8530088, 8769125, 9428629, 9824312
Inositol-1, 4-Bisphosphate 4-Phosphatase | H2O + (1R,2R,3R,4R,5R,6S)-2,3,5,6-Tetrahydroxy-4-(Phosphonatooxy)Cyclohexyl Phosphate => Orthophosphate + 1D-Myo-Inositol 1-Phosphate | cytosol | - | - | 2906139
Inositol-1, 4-Bisphosphate 1-Phosphatase | H2O + (1R,2R,3R,4R,5R,6S)-2,3,5,6-Tetrahydroxy-4-(Phosphonatooxy)Cyclohexyl Phosphate => Orthophosphate + 1D-Myo-Inositol 4-Phosphate | cytosol | 3.1.3.61 | INPP1 | 2906139, 8390685
Myo-Inositol 4-Phosphatase | H2O + 1D-Myo-Inositol 4-Phosphate => Orthophosphate + Myo-Inositol | cytosol | 3.1.3.25 | IMPA1 or IMPA2 | 1377913, 2906139, 9322233
ATP:1D-Myo-Inositol-1, 4, 5-Trisphosphate 6-Phosphotransferase | ATP + 1D-Myo-Inositol 1,4,5-Trisphosphate => H+ + ADP + Inositol 1,4,5,6-Tetrakisphosphate | cytosol | 2.7.1.151 | IPMK | -
ATP:1D-Myo-Inositol-1, 4, 5, 6-Tetrakisphosphate 3-Phosphotransferase | ATP + Inositol 1,4,5,6-Tetrakisphosphate => H+ + ADP + Myo-Inositol 1,3,4,5,6-Pentakisphosphate | cytosol | 2.7.1.151 | IPMK | -
Inositol-1, 4, 5, 6- Tetrakisphosphate 3-Kinase, Nucleus | ATP + Inositol 1,4,5,6-Tetrakisphosphate => H+ + ADP + Myo-Inositol 1,3,4,5,6-Pentakisphosphate | nucleus | 2.7.1.151 | IPMK | 12027805, 12223481, 2906139
Inositol-1, 4, 5-Triphosphate 6-Kinase, Nucleus | ATP + 1D-Myo-Inositol 1,4,5-Trisphosphate => H+ + ADP + Inositol 1,4,5,6-Tetrakisphosphate | nucleus | 2.7.1.151 | IPMK | 12027805, 12223481, 2906139
Inositol-1, 4, 5-Trisphosphate 3-Kinase, Nucleus | ATP + 1D-Myo-Inositol 1,4,5-Trisphosphate => H+ + ADP + 1D-Myo-Inositol 1,3,4,5-Tetrakisphosphate | nucleus | 2.7.1.127 | IPMK | 12027805, 12223481, 2906139
Phosphatidylinositol-3, 4, 5-Trisphosphate 3-Phosphatase | H2O + 1-Phosphatidyl-1D-Myo-Inositol 3,4,5-Trisphosphate => Orthophosphate + Phosphatidylinositol 4,5-Bisphosphate | cytosol | 3.1.3.67 | PTEN | 11463863
Phosphatidylinositol 4, 5-Bisphosphate 3-Kinase | ATP + Phosphatidylinositol 4,5-Bisphosphate => H+ + ADP + 1-Phosphatidyl-1D-Myo-Inositol 3,4,5-Trisphosphate | cytosol | 2.7.1.153 | (PIK3CB and PIK3R1) or (PIK3CD and PIK3R3) or (PIK3R2 and PIK3CA) or (PIK3CD and PIK3R1) or (PIK3CD and PIK3R1) or (PIK3CB and PIK3R1) or (PIK3R2 and PIK3CB) or (PIK3R1 and PIK3CA) or (HCST and PIK3CG) or (PIK3R5 and PIK3CG) or (PIK3R1 and PIK3CD) or (PIK3CA and PIK3R1) or (PIK3CA and PIK3R3) or (PIK3CA and PIK3R1) or (PIK3CB and PIK3R3) or (PIK3CD and PIK3R2) or (PIK3R1 and PIK3CB) | 12507995, 15780590, 2174051, 7624799, 7713498, 8246984, 9113989
Phosphatidylinositol-3, 4, 5-Trisphosphate 5-Phosphatase | H2O + 1-Phosphatidyl-1D-Myo-Inositol 3,4,5-Trisphosphate => Orthophosphate + 1-Phosphatidyl-1D-Myo-Inositol 3,4-Bisphosphate | cytosol | 1.5.1.12 | INPP5B or INPP5J or INPP5D or INPPL1 or SYNJ2 or INPP5E or SYNJ1 or INPP5J or SYNJ1 or INPP5A | 10358929
Phosphatidylinositol 3, 4-Bisphosphate 5-Kinase | ATP + 1-Phosphatidyl-1D-Myo-Inositol 3,4-Bisphosphate => H+ + ADP + 1-Phosphatidyl-1D-Myo-Inositol 3,4,5-Trisphosphate | cytosol | - | PIP5K1A or PIP5K1C or PIP5K1B | 10358929, 1850246, 1851250, 2174884, 8042983
Phosphatidylinositol-3, 4, 5-Trisphosphate 3-Phosphatase | H2O + 1-Phosphatidyl-1D-Myo-Inositol 3,4,5-Trisphosphate => Orthophosphate + 1-Phosphatidyl-1D-Myo-Inositol 3,5-Bisphosphate | cytosol | 3.1.3.67 | TPTE2 or PTEN | 7556092
HMR 6545 | H2O + 1-Phosphatidyl-1D-Myo-Inositol 3,5-Bisphosphate => Orthophosphate + 1-Phosphatidyl-1D-Myo-Inositol 3-Phosphate | cytosol | 3.1.3.- | MTMR7 or PHPT1 or MTMR1 or MTMR2 or MTMR8 or TNS2 or NT5DC3 or FIG4 or PLPPR5 or NT5C or SGPP1 or CTDSPL2 or PTPRQ or MTMR6 or DUSP11 or PTPDC1 or PLPP7 or SGPP2 or MTMR14 or INPPL1 or PMPCA or INPP5F or NT5M or PLPP6 or SACM1L or MDP1 | -
Phosphatidylinositol 3-Phosphate 4-Kinase | ATP + 1-Phosphatidyl-1D-Myo-Inositol 3-Phosphate => H+ + ADP + 1-Phosphatidyl-1D-Myo-Inositol 3,4-Bisphosphate | cytosol | 2.7.1.68 | PI4K2A or PI4KA or PIP5K1A or PIP5K1C or PIP5K1B or PI4KB | 10358929, 9211928, 9367159
1-Phosphatidyl-1D-Myo-Inositol-3, 4-Bisphosphate 4-Phosphohydrolase | H2O + 1-Phosphatidyl-1D-Myo-Inositol 3,4-Bisphosphate => Orthophosphate + 1-Phosphatidyl-1D-Myo-Inositol 3-Phosphate | cytosol | 3.1.3.66 | INPP4A or INPP4B | -
Phosphatidylinositol 3-Phosphate 5-Kinase | ATP + 1-Phosphatidyl-1D-Myo-Inositol 3-Phosphate => H+ + ADP + 1-Phosphatidyl-1D-Myo-Inositol 3,5-Bisphosphate | cytosol | 2.7.1.68 | PIP5K1A or PIP5K1C or PIP5K1B | 10358929
1-Phosphatidylinositol-4-Phosphate 5-Kinase | ATP + 1-Phosphatidyl-1D-Myo-Inositol 3,5-Bisphosphate => H+ + ADP + 1-Phosphatidyl-1D-Myo-Inositol 3,4,5-Trisphosphate | cytosol | 2.7.1.68 | PIP5K1B or PIP5K1A or PIP5KL1 or PIP5K1C | 9211928, 10231032, 11493657, 10358929
Phosphatidylinositol-3, 4, 5-Trisphosphate 3-Phosphatase | H2O + 1-Phosphatidyl-1D-Myo-Inositol 3,4-Bisphosphate => Orthophosphate + 1-Phosphatidyl-1D-Myo-Inositol 4-Phosphate | cytosol | 3.1.3.67 | TPTE2 or PTEN | -
Phosphatidylinositol 4-Phosphate 3-Kinase | ATP + 1-Phosphatidyl-1D-Myo-Inositol 4-Phosphate => H+ + ADP + 1-Phosphatidyl-1D-Myo-Inositol 3,4-Bisphosphate | cytosol | 2.7.1.68 | (PIK3CB and PIK3R1) or (PIK3R2 and PIK3CA) or (PIK3CD and PIK3R2) or (PIK3C2B) or (PIK3C2A) or (PIK3CD and PIK3R3) or (PIK3CD and PIK3R1) or (PIK3CB and PIK3R3) or (PIK3R1 and PIK3CA) or (PIK3C2G) or (PIK3CB and PIK3R1) or (PIK3R2 and PIK3CB) or (PIK3R5 and PIK3CG) or (PIK3CD and PIK3R1) or (PIK3R1 and PIK3CD) or (PIK3CA and PIK3R3) or (PIK3CA and PIK3R1) or (HCST and PIK3CG) or (PIK3R1 and PIK3CB) or (PIK3CA and PIK3R1) | 7624799, 7713498, 8246984, 9113989, 9337861, 9830063, 9878262
Phosphatidylinositol 4-Phosphate Phospholipase C | H2O + 1-Phosphatidyl-1D-Myo-Inositol 4-Phosphate => H+ + Diglyceride + (1R,2R,3R,4R,5R,6S)-2,3,5,6-Tetrahydroxy-4-(Phosphonatooxy)Cyclohexyl Phosphate | cytosol | 2.7.1.68 | PLCB1 or PLCE1 or PLCH2 or PLCD3 or PLCZ1 or PLCH1 or PLCL1 or PLCB3 or PLCD1 or PLCXD2 or PLCB4 or PLCB1 or PLCG1 or PLCG1 or PLCG2 or PLCB2 or PLCB4 or PLCD4 | 10702670, 10702683, 10760467, 11022047, 11022048, 11118617, 12117804, 12213492, 12416999, 13333955, 15140260, 1644792, 2167438, 7607669, 7612006, 7633416, 7789993, 7835906, 7849701, 7890667, 8530101, 9345909
Phosphatidylinositol-4-Phosphate 4-Phosphatase | H2O + 1-Phosphatidyl-1D-Myo-Inositol 4-Phosphate => Orthophosphate + 1-Phosphatidyl-1D-Myo-Inositol | cytosol | 2.7.1.68 | - | 2425833
Phosphatidylinositol 3-Kinase | ATP + 1-Phosphatidyl-1D-Myo-Inositol => H+ + ADP + 1-Phosphatidyl-1D-Myo-Inositol 3-Phosphate | cytosol | 2.7.1.137 | (PIK3R1 and PIK3CB) or (PIK3R5 and PIK3CG) or (PIK3CA and PIK3R1) or (PIK3CD and PIK3R1) or PIK3C2B or PIK3C2A or (PIK3CD and PIK3R2) or (PIK3R1 and PIK3CD) or (PIK3R2 and PIK3CB) or (PIK3CA and PIK3R1) or PIK3C2G or (PIK3CA and PIK3R3) or (PIK3CB and PIK3R1) or (HCST and PIK3CG) or (PIK3CB and PIK3R3) or (PIK3CD and PIK3R1) or (PIK3R2 and PIK3CA) or PIK3C3 or (PIK3CD and PIK3R3) or (PIK3CB and PIK3R1) or (PIK3R1 and PIK3CA) | 7624799, 7628435, 7713498, 8246984, 9113989, 9337861, 9830063, 9878262
Phosphatidylinositol 5-Kinase | ATP + 1-Phosphatidyl-1D-Myo-Inositol => H+ + ADP + 1-Phosphatidyl-1D-Myo-Inositol 5-Phosphate | cytosol | 2.7.1.68 | PIP5K1A or PIP5K1C or PIP5K1B | 10358929, 9660759
Phosphatidylinositol-5-Phosphate 3-Kinase | ATP + 1-Phosphatidyl-1D-Myo-Inositol 5-Phosphate => H+ + ADP + 1-Phosphatidyl-1D-Myo-Inositol 3,5-Bisphosphate | cytosol | 2.7.1.153 | (PIK3R1 and PIK3CB) or (PIK3R5 and PIK3CG) or (PIK3R1 and PIK3CA) or (PIK3CD and PIK3R1) or (PIK3C2B) or (PIK3C2A) or (PIK3CD and PIK3R2) or (PIK3R1 and PIK3CD) or (PIK3R2 and PIK3CB) or (PIK3CA and PIK3R1) or (PIK3C2G) or (PIK3CA and PIK3R3) or (PIK3CB and PIK3R1) or (HCST and PIK3CG) or (PIK3CB and PIK3R3) or (PIK3CD and PIK3R1) or (PIK3R2 and PIK3CA) or (PIK3C3) or (PIK3CD and PIK3R3) or (PIK3CB and PIK3R1) or (PIK3CA and PIK3R1) | 10358929
Phosphatidylinositol-5-Phosphate 4-Kinase | ATP + 1-Phosphatidyl-1D-Myo-Inositol 5-Phosphate => H+ + ADP + Phosphatidylinositol 4,5-Bisphosphate | cytosol | 2.7.1.149 | PI4KA or PI4K2A or PI4KB | 10358929, 9211928, 9367159
Phosphatidylinositol-4, 5-Bisphosphate 4-Phosphatase | H2O + Phosphatidylinositol 4,5-Bisphosphate => Orthophosphate + 1-Phosphatidyl-1D-Myo-Inositol 5-Phosphate | cytosol | - | - | 10358929
Phosphatidylinositol-3, 4, 5-Trisphosphate 3-Phosphatase | H2O + 1-Phosphatidyl-1D-Myo-Inositol 5-Phosphate => Orthophosphate + 1-Phosphatidyl-1D-Myo-Inositol | cytosol | 3.1.3.67 | TPTE2 or PTEN | 7556092, 9367831
Phosphatidylinositol Phospholipase C | H2O + 1-Phosphatidyl-1D-Myo-Inositol => H+ + Diglyceride + 1D-Myo-Inositol 1-Phosphate | cytosol | 3.1.4.3 | PLCB1 or PLCG2 or PLCH1 or PLCD3 or PLCZ1 or PLCD4 or PLCH2 or PLCG1 or PLCE1 or PLCXD2 or PLCB4 or PLCB3 or PLCG1 or PLCL1 or PLCB4 or PLCB2 or PLCB1 or PLCD1 | 10702670, 10702683, 10760467, 11022047, 11022048, 11118617, 12117804, 12213492, 12416999, 13333955, 15140260, 1644792, 2167438, 7607669, 7612006, 7633416, 7789993, 7835906, 7849701, 7890667, 8530101, 9345909
Phosphoinositide Phospholipase C | H2O + 1-Phosphatidyl-1D-Myo-Inositol => H+ + 1D-Myo-Inositol 1-Phosphate + 1,2-Diacylglycerol-Ld-Pi-Pool | cytosol | 3.1.4.11 | PLCB4 or PLCH1 or PLCD4 or PLCL1 or PLCG1 or PLCB2 or PLCE1 or PLCZ1 or PLCH2 or PLCB3 or PLCL2 or PLCD3 or PLCB1 or PLCD1 or PLCG2 or PLCXD2 | 11509606, 7356635
Phosphatidylinositol-4, 5-Bisphosphate 5-Phosphatase | H2O + Phosphatidylinositol 4,5-Bisphosphate => Orthophosphate + 1-Phosphatidyl-1D-Myo-Inositol 4-Phosphate | cytosol | 3.1.3.36 | SYNJ1 or INPP5E or OCRL or SYNJ2 or SYNJ1 or OCRL or INPP5B | 10764818, 12915445, 7721860, 7761412
Phosphatidylinositol 4, 5-Bisphosphate Phospholipase C | H2O + Phosphatidylinositol 4,5-Bisphosphate => H+ + Diglyceride + 1D-Myo-Inositol 1,4,5-Trisphosphate | cytosol | 3.1.4.11 | PLCB1 or PLCG2 or PLCH2 or PLCD3 or PLCZ1 or PLCD4 or PLCB2 or PLCG1 or PLCE1 or PLCD1 or PLCB4 or PLCB3 or PLCG1 or PLCL1 or PLCB4 or PLCXD2 or PLCB1 or PLCH1 | 10702670, 10702683, 10760467, 11022047, 11022048, 11118617, 12117804, 12213492, 12416999, 13333955, 15140260, 1644792, 2167438, 7607669, 7612006, 7633416, 7789993, 7835906, 7849701, 7890667, 8530101, 9345909
Phosphatidylinositol-3, 4, 5-Trisphosphate 3-Phosphatase, Nuclear | H2O + 1-Phosphatidyl-1D-Myo-Inositol 3,4,5-Trisphosphate => Phosphatidylinositol 4,5-Bisphosphate + Orthophosphate | nucleus | 3.1.3.67 | PTEN | 11463863, 12728269
Phosphatidylinositol 4, 5-Bisphosphate 3-Kinase, Nuclear | ATP + Phosphatidylinositol 4,5-Bisphosphate => H+ + ADP + 1-Phosphatidyl-1D-Myo-Inositol 3,4,5-Trisphosphate | nucleus | 2.7.1.153 | - | 12728269
Phosphatidylinositol-3, 4, 5-Trisphosphate 5-Phosphatase, Nuclear | H2O + 1-Phosphatidyl-1D-Myo-Inositol 3,4,5-Trisphosphate => Orthophosphate + 1-Phosphatidyl-1D-Myo-Inositol 3,4-Bisphosphate | nucleus | - | - | 12728269
Phosphatidylinositol-3, 4-Bisphosphate 3-Phosphatase, Nuclear | H2O + 1-Phosphatidyl-1D-Myo-Inositol 3,4-Bisphosphate => 1-Phosphatidyl-1D-Myo-Inositol 4-Phosphate + Orthophosphate | nucleus | - | - | 12728269
Phosphatidylinositol 4-Phosphate 3-Kinase, Nuclear | ATP + 1-Phosphatidyl-1D-Myo-Inositol 4-Phosphate => H+ + ADP + 1-Phosphatidyl-1D-Myo-Inositol 3,4-Bisphosphate | nucleus | - | - | 12728269
Phosphatidylinositol-3, 4-Bisphosphate 4-Phosphatase, Nuclear | H2O + 1-Phosphatidyl-1D-Myo-Inositol 3,4-Bisphosphate => Orthophosphate + 1-Phosphatidyl-1D-Myo-Inositol 3-Phosphate | nucleus | - | - | 12728269
Phosphatidylinositol-3-Phosphate 3-Phosphatase, Nuclear | H2O + 1-Phosphatidyl-1D-Myo-Inositol 3-Phosphate => 1-Phosphatidyl-1D-Myo-Inositol + Orthophosphate | nucleus | 2.6.1.58 | - | 12728269
Phosphatidylinositol 3-Kinase, Nuclear | ATP + 1-Phosphatidyl-1D-Myo-Inositol => H+ + ADP + 1-Phosphatidyl-1D-Myo-Inositol 3-Phosphate | nucleus | 2.7.1.137 | - | 12728269
Phosphatidylinositol 3-Phosphate 4-Kinase, Nuclear | ATP + 1-Phosphatidyl-1D-Myo-Inositol 3-Phosphate => H+ + ADP + 1-Phosphatidyl-1D-Myo-Inositol 3,4-Bisphosphate | nucleus | 1.14.16.1 | - | 12728269
Phosphatidylinositol 3, 4-Bisphosphate 5-Kinase, Nuclear | ATP + 1-Phosphatidyl-1D-Myo-Inositol 3,4-Bisphosphate => H+ + ADP + 1-Phosphatidyl-1D-Myo-Inositol 3,4,5-Trisphosphate | nucleus | 2.6.1.58 | - | 12728269
Phosphatidylinositol 4-Kinase, Nuclear | ATP + 1-Phosphatidyl-1D-Myo-Inositol => H+ + ADP + 1-Phosphatidyl-1D-Myo-Inositol 4-Phosphate | nucleus | 2.7.1.67 | - | 12728269
Phosphatidylinositol 4-Phosphate 5-Kinase, Nuclear | ATP + 1-Phosphatidyl-1D-Myo-Inositol 4-Phosphate => H+ + ADP + Phosphatidylinositol 4,5-Bisphosphate | nucleus | 2.7.1.68 | - | 12728269
Phosphatidylinositol-4, 5-Bisphosphate 5-Phosphatase, Nuclear | H2O + Phosphatidylinositol 4,5-Bisphosphate => 1-Phosphatidyl-1D-Myo-Inositol 4-Phosphate + Orthophosphate | nucleus | 3.1.3.36 | - | 12728269
Phosphatidylinositol 4-Phosphate Phospholipase C, Nucleus | H2O + 1-Phosphatidyl-1D-Myo-Inositol 4-Phosphate => H+ + Diglyceride + (1R,2R,3R,4R,5R,6S)-2,3,5,6-Tetrahydroxy-4-(Phosphonatooxy)Cyclohexyl Phosphate | nucleus | - | PLCB1 or PLCB1 | 10760467, 11118617, 12213492
Phosphatidylinositol 4, 5-Bisphosphate Phospholipase C, Nucleus | H2O + Phosphatidylinositol 4,5-Bisphosphate => H+ + Diglyceride + 1D-Myo-Inositol 1,4,5-Trisphosphate | nucleus | 3.1.4.11 | PLCB1 or PLCB1 | 10760467, 11118617, 12213492, 12728269
Phosphatidylinositol 5-Kinase, Nuclear | ATP + 1-Phosphatidyl-1D-Myo-Inositol => H+ + ADP + 1-Phosphatidyl-1D-Myo-Inositol 5-Phosphate | nucleus | 2.7.1.68 | - | 12728269
Phosphatidylinositol-5-Phosphate 4-Kinase, Nuclear | ATP + 1-Phosphatidyl-1D-Myo-Inositol 5-Phosphate => H+ + ADP + Phosphatidylinositol 4,5-Bisphosphate | nucleus | 2.7.1.149 | - | 12728269
Phosphatidylinositol Phospholipase C, Nucleus | H2O + 1-Phosphatidyl-1D-Myo-Inositol => H+ + Diglyceride + 1D-Myo-Inositol 1-Phosphate | nucleus | 3.1.4.3 | PLCB1 or PLCB1 | 10760467, 11118617, 12213492
Phosphatidylinositol-3, 4, 5-Trisphosphate 3-Phosphatase | H2O + 1-Phosphatidyl-1D-Myo-Inositol 5-Phosphate => Orthophosphate + 1-Phosphatidyl-1D-Myo-Inositol | Golgi apparatus | 3.1.3.67 | TPTE2 or PTEN | 7556092, 9367831
1-Phosphatidylinositol-4-Phosphate 5-Kinase | ATP + 1-Phosphatidyl-1D-Myo-Inositol => H+ + ADP + 1-Phosphatidyl-1D-Myo-Inositol 5-Phosphate | Golgi apparatus | 2.7.1.68 | PIP5K1B or PIP5K1A or PIP5KL1 or PIP5K1C | 9211928, 10231032, 11493657, 10358929
Phosphatidylinositol 3-Kinase | ATP + 1-Phosphatidyl-1D-Myo-Inositol 5-Phosphate => H+ + ADP + 1-Phosphatidyl-1D-Myo-Inositol 3,5-Bisphosphate | Golgi apparatus | 2.7.1.137 | PIK3C3 | 9211928, 9043658, 11493657, 10358929

Genes: MIOX, IPMK, INPP5D, SYNJ1, INPPL1, INPP5J, INPP5B, INPP5E, INPP5A, INPP1, ITPKA, ITPKC, ITPKB, ISYNA1, INPP4A, INPP4B, PTEN, SYNJ2, PIP5K1A, PIP5K1C, PIP5K1B, PI4K2A, PI4KA, PI4KB, PIK3CB, PIK3R1, PIK3CD, PIK3R3, PIK3R2, PIK3CA, HCST, PIK3CG, PIK3R5, OCRL, PLCB1, PLCG2, PLCH2, PLCD3, PLCZ1, PLCD4, PLCB2, PLCG1, PLCE1, PLCD1, PLCB4, PLCB3, PLCL1, PLCXD2, PLCH1, PIK3C2B, PIK3C2A, PIK3C2G, PIK3C3, IP6K3, IP6K1, IP6K2, IMPA1, IMPA2, MTMR1, MTMR2, PLCL2, MTMR7, PHPT1, MTMR8, TNS2, NT5DC3, FIG4, PLPPR5, NT5C, SGPP1, CTDSPL2, PTPRQ, MTMR6, DUSP11, PTPDC1, PLPP7, SGPP2, MTMR14, PMPCA, INPP5F, NT5M, PLPP6, SACM1L, MDP1, TPTE2, MINPP1, ITPK1, PIP5KL1, PIGQ, PIGH, PIGC, PYURF, PIGA, PIGP, PIGY, PIGL, PIGW, GPLD1, PPIP5K2, PPIP5K1, POMT2, POMT1, PIGF, PIGG, PIGN